# 7-Hydroxyflavanone
KEGG compound C14290

[Properties]
Formula: C15H12O3
Exact mass: 240.0786
Mol weight: 240.25

[Classification]
Lipids > PK  Polyketides > PK12 Flavonoids > PK1214 Flavanones
Phytochemical compounds > Flavonoids > Flavonoids > Flavanones

[Cross-references]
CAS: 6515-36-2
PubChem: 17395290
LIPIDMAPS: LMPK12140018
KNApSAcK: C00008126
NIKKAJI: J502.873F
